MNXR105950: Amino Acid-Polyamine-Organocation (APC)

Reaction: L-alanine (MNXM1105732) [side 1] + L-histidine (MNXM1107769) [side 2] = L-alanine (MNXM1105732) [side 2] + L-histidine (MNXM1107769) [side 1]
Mass and charge balanced. Transport between compartments.
Compounds:
- L-alanine (MNXM1105732; chebi:57972), C3H7NO2, charge 0, SMILES C[C@H]([NH3+])C(=O)[O-]
- L-histidine (MNXM1107769; chebi:57595), C6H9N3O2, charge 0, SMILES [NH3+][C@@H](CC1=CNC=N1)C(=O)[O-]
EC numbers: 2.A.3.8.15

The same reaction in each source database:
- BiGG r2041 (Amino Acid-Polyamine-Organocation (APC)): L-Histidine [cytosol] + L-Alanine [extracellular] = L-Alanine [cytosol] + L-Histidine [extracellular]
- VMH r2041: L-alanine [cytosol] + L-histidine [extracellular] => L-alanine [extracellular] + L-histidine [cytosol]
